Reaction: H2O + O2 + 4-Hydroxybenzyladenine <-> H2O + Adenine + 4-Hydroxybenzaldehyde (SABIO-RK)

Zea mays: cytokinin dehydrogenase (EC 1.5.99.12), CKX1 (Q9T0N8). Source: Catalytic reaction of cytokinin dehydrogenase: preference fro quinones as electron acceptors (PMID 14965342).
  - O2 + H2O + 4-Hydroxybenzyladenine => Adenine + H2O + 4-Hydroxybenzaldehyde; rate law Ternary Complex Mechanism; recombinant; pH 6.5, 37 °C; kcat 0.8 s^-1, concentration(unknown compound) 4.5e-09 to 7.3e-07 M, concentration(4-Hydroxybenzyladenine) 0.00015 M, Km(4-Hydroxybenzyladenine) 4e-05 M